Type: protein
Organism: Homo sapiens

Targets:
1. [this protein] up-regulates Metastasis (phenotype) (indirect). PMID 22875853
2. [this protein] up-regulates the activity of MAFK by binding. PMID 19011633
3. [this protein] up-regulates the quantity of GAPDH by transcriptional regulation. PMID 31257027
4. [this protein] up-regulates the quantity of HK2 by transcriptional regulation. PMID 31257027
5. [this protein] up-regulates the quantity of Hexokinase (protein family) by transcriptional regulation. PMID 31257027
6. [this protein] down-regulates the quantity of HMOX1 by transcriptional regulation. PMID 14747657

Regulator: BACH1
Identifier: O14867
Protein name: Transcription regulator protein BACH1